Hypoxic environment directly and indirectly regulates bone metabolism via A HIF signaling and B gut microbiota
A review of the relationship between gut microbiota and osteoporosis in high altitude environments. Yajun Qiao, et al. J Health Popul Nutr. 2025;44(NA). PMC12235887, F2

Hypoxic environment directly and indirectly regulates bone metabolism via A HIF signaling and B gut microbiota. Note: (A) Under hypoxic conditions, HIF-1α mediates the regulation of the RANKL/OPG pathway via osteoblasts, while HIF-2α directly inducesTNF receptor associated factor 6 (TRAF6) expression, thereby promoting osteoclastogenesis. Additionally, the inactivation of PHD enzymes activates the NF-κB signaling pathway, leading to enhanced expression of inflammatory genes. Notably, NF-κB and HIF-1α exhibit mutual upregulation through a positive feedback loop. (B) Hypoxic conditions can result in a decreased abundance of intestinal microbiota associated with the synthesis of SCFAs, such as Ruminococcaceae and Trichospiraceae. The reduction in acetic acid may enhance osteocalcin secretion via an immune-mediated mechanism. Propionic acid and butyric acid increase osteocalcin levels and serum CTX-I, thereby contributing to bone loss. Additionally, hypoxia-induced dysbiosis of the gut microbiota compromises the integrity of the intestinal mucosal barrier, allowing bacterial products to activate the NF-κB pathway through Toll-like receptor 4 (TLR4). This leads to the release of pro-inflammatory cytokines, including IL-1β, IL-6, and TNF-α, which inhibit osteoblast activity and ultimately result in bone loss

Possible Homo sapiens genes, matched automatically to the figure's text: NFKB1, HIF1A, EPAS1, HIF3A, ARNT, ARNT2, BMAL1, TRAF6, TNFSF11, BTF3P11, TNFRSF11B, PDC, CHUK, IKBKB, IKBKG, IKBKE, TBK1, RELA, RELB, REL, NFKB2, IRF6, TLR4, IL1A, IL1B, TNF
